The three types of autophagy and their pathways
Targeting the Autophagy/Lysosomal Degradation Pathway in Parkinson´s Disease. Pilar Rivero-Ríos, et al. Curr Neuropharmacol. 2016 Apr;14(3):238-249. PMC4857622, F1

The three types of autophagy and their pathways. Macroautophagy (often referred to as just autophagy) is the most common pathway. Autophagy induction can be triggered by either mTORC1-dependent or -independent means, causing activation of the ULK protein complex, comprised of Atg13, ULK1/2 and FIP200, which assembles at the isolation membrane and causes activation of the Vps34-Beclin 1 complex at the PAS. Upon nucleation, phagophore formation and elongation is mediated by Atg9. This requires the Atg5-Atg12-Atg16L1 complex, which mediates the conjugation of phosphatidylethanolamine to LC3-I, generating LC3-II which becomes anchored on the surface of the nascent autophagosome. Upon completion, autophagosomes undergo microtubule-dependent transport to fuse with either late endosomes (to form amphisomes), or with lysosomes (to form autolysosomes), and contents are degraded in the acid environment with the help of acid hydrolases. During chaperone-mediated autophagy (CMA), substrates bearing a KFERQ-like motif are recognized by a chaperone/co-chaperone complex in the cytosol. This complex transfers the protein to the surface of the lysosomal membrane, where the binding to the cytosolic tail of the LAMP2A receptor takes place. Binding causes LAMP2A multimerization and substrate unfolding, followed by the translocation of the protein across the lysosomal membrane and its subsequent degradation by lysosomal hydrolases. Microautophagy is the least understood process, consisting of the direct invagination of the lysosomal membrane to form intraluminal vesicles loaded with cytosolic contents or organelles. Once inside the lysosome, these vesicles and their contents are then degraded. For further details see text.
